lycopene beta-cyclase
Rhea reaction RHEA:32239

Enzyme classification: EC 5.5.1.19, lycopene beta-cyclase
Equation: gamma-carotene = all-trans-beta-carotene
Left side:
- gamma-carotene [γ-carotene]: CHEBI:27740; formula C40H56, charge 0; SMILES CC(C)=CCC/C(C)=C/C=C/C(C)=C/C=C/C(C)=C/C=C/C=C(C)/C=C/C=C(C)/C=C/C1=C(C)CCCC1(C)C
Right side:
- all-trans-beta-carotene [β-carotene]: CHEBI:17579; formula C40H56, charge 0; SMILES CC1=C(/C=C/C(C)=C/C=C/C(C)=C/C=C/C=C(C)/C=C/C=C(C)/C=C/C2=C(C)CCCC2(C)C)C(C)(C)CCC1
Reaction SMILES (left to right): CC(C)=CCC/C(C)=C/C=C/C(C)=C/C=C/C(C)=C/C=C/C=C(C)/C=C/C=C(C)/C=C/C1=C(C)CCCC1(C)C>>CC1=C(/C=C/C(C)=C/C=C/C(C)=C/C=C/C=C(C)/C=C/C=C(C)/C=C/C2=C(C)CCCC2(C)C)C(C)(C)CCC1
Status: approved, chemically balanced.
Cross-references: MetaCyc RXN1F-151; KEGG R03824
Specific form of: a carotenoid psi-end derivative = a carotenoid beta-end derivative (RHEA:55620)

Enzymes curated in Swiss-Prot (26 proteins, 26 organisms):
- Blakeslea trispora (Choanephora trispora): carRA, Bifunctional lycopene cyclase/phytoene synthase (Q67GH9; experimental; PMID:15345447)
- Capsicum annuum (Capsicum pepper): LCY1, Lycopene beta cyclase, chloroplastic/chromoplastic (Q43415; physiological direction left-to-right; experimental; PMID:20460582)
- Fusarium fujikuroi (Bakanae and foot rot disease fungus) (Gibberella fujikuroi): carRA, Bifunctional lycopene cyclase/phytoene synthase (Q8X0Z1; experimental; PMID:12172798)
- Gibberella fujikuroi (strain CBS 195.34 / IMI 58289 / NRRL A-6831) (Bakanae and foot rot disease fungus) (Fusarium fujikuroi): carRA, Bifunctional lycopene cyclase/phytoene synthase (S0EQ07; experimental; PMID:12172798)
- Halobacterium salinarum (strain ATCC 29341 / DSM 671 / R1): crtY, Lycopene beta-cyclase (B0R753; physiological direction left-to-right; experimental; PMID:12003928)
- Mucor circinelloides f. lusitanicus (Mucor racemosus var. lusitanicus): CARRP, Bifunctional lycopene cyclase/phytoene synthase (Q9UUQ6; experimental; PMID:10951210)
- Neurospora crassa (strain ATCC 24698 / 74-OR23-1A / CBS 708.71 / DSM 1257 / FGSC 987): al-2, Bifunctional lycopene cyclase/phytoene synthase (P37295; experimental; PMID:11862485, PMID:16928467)
- Pantoea ananas (Erwinia uredovora): crtY, Lycopene beta-cyclase (P21687; physiological direction left-to-right; experimental; PMID:20178989)
- Phaffia rhodozyma (Yeast) (Xanthophyllomyces dendrorhous): crtYB, Bifunctional lycopene cyclase/phytoene synthase (Q7Z859; experimental; PMID:10589832)
- Phycomyces blakesleeanus (strain ATCC 8743b / DSM 1359 / FGSC 10004 / NBRC 33097 / NRRL 1555): carRA, Bifunctional lycopene cyclase/phytoene synthase (Q9P854; experimental; PMID:11172012)
- Synechococcus elongatus (strain ATCC 33912 / PCC 7942 / FACHB-805) (Anacystis nidulans R2): crtL, Lycopene beta cyclase (Q55276; physiological direction left-to-right; experimental; PMID:7919981, PMID:8344419)
- Aspergillus niger (strain ATCC MYA-4892 / CBS 513.88 / FGSC A1513): An07g00800, Bifunctional lycopene cyclase/phytoene synthase (A2QM49; by similarity)
- Aspergillus oryzae (strain ATCC 42149 / RIB 40) (Yellow koji mold): AO090020000159, Bifunctional lycopene cyclase/phytoene synthase (Q2U4X9; by similarity)
- Colletotrichum graminicola (strain M1.001 / M2 / FGSC 10212) (Maize anthracnose fungus) (Glomerella graminicola): GLRG_02475, Bifunctional lycopene cyclase/phytoene synthase (E3Q717; by similarity)
- Halobacterium salinarum (strain ATCC 700922 / JCM 11081 / NRC-1) (Halobacterium halobium): crtY, Lycopene beta-cyclase (Q9HNE5; physiological direction left-to-right; by similarity)
- Leptosphaeria maculans (strain JN3 / isolate v23.1.3 / race Av1-4-5-6-7-8) (Blackleg fungus) (Phoma lingam): Lema_P114090.1, Bifunctional lycopene cyclase/phytoene synthase (E4ZUB5; by similarity)
- Mycosarcoma maydis (Corn smut fungus) (Ustilago maydis): UMAG_06287, Bifunctional lycopene cyclase/phytoene synthase (Q4P0S6; by similarity)
- Nannizzia gypsea (strain ATCC MYA-4604 / CBS 118893) (Arthroderma gypseum): MGYG_02096, Bifunctional lycopene cyclase/phytoene synthase (E4UPP6; by similarity)
- Paracoccus sp. (strain N81106 / MBIC 01143) (Agrobacterium aurantiacum): crtY, Lycopene beta-cyclase (P54974; physiological direction left-to-right; by similarity)
- Parastagonospora nodorum (strain SN15 / ATCC MYA-4574 / FGSC 10173) (Glume blotch fungus) (Phaeosphaeria nodorum): SNOG_00339, Bifunctional lycopene cyclase/phytoene synthase (Q0V6M5; by similarity)
- Podospora anserina (strain S / ATCC MYA-4624 / DSM 980 / FGSC 10383) (Pleurage anserina): Pa_1_15240, Bifunctional lycopene cyclase/phytoene synthase (B2ATB0; by similarity)
- Pseudescherichia vulneris (Escherichia vulneris): crtY, Lycopene beta-cyclase (Q01331; physiological direction left-to-right; by similarity)
- Pyrenophora tritici-repentis (strain Pt-1C-BFP) (Wheat tan spot fungus) (Drechslera tritici-repentis): PTRG_07366, Bifunctional lycopene cyclase/phytoene synthase (B2WAQ3; by similarity)
- Sordaria macrospora (strain ATCC MYA-333 / DSM 997 / K(L3346) / K-hell): SMAC_01277, Bifunctional lycopene cyclase/phytoene synthase (D1Z4K7; by similarity)
- Sporisorium reilianum (strain SRZ2) (Maize head smut fungus): sr13176, Bifunctional lycopene cyclase/phytoene synthase (E6ZZ11; by similarity)
- Trichophyton verrucosum (strain HKI 0517): TRV_03236, Bifunctional lycopene cyclase/phytoene synthase (D4D802; by similarity)

Literature: PMID:8344419, PMID:12003928, PMID:9328284, PMID:20460582
